A KEGG ortholog group

Reactions catalysed:
  Sphinganine 1-phosphate + H2O <=> Sphinganine + Orthophosphate (R06520)
  Sphingosine 1-phosphate + H2O <=> Sphingosine + Orthophosphate (R06521)
  Ceramide 1-phosphate + H2O <=> N-Acylsphingosine + Orthophosphate (R06522)

Pathways:
  Sphingolipid metabolism (map00600)
  Metabolic pathways (map01100)
  Sphingolipid signaling pathway (map04071)

This ortholog is sphingosine-1-phosphate phosphatase 1.
KEGG ortholog K04716
Symbol: SGPP1
EC: 3.1.3.114

Genes in model organisms:
  Homo sapiens (human): SGPP1
  Mus musculus (house mouse): Sgpp1
  Rattus norvegicus (rat): Sgpp1
  Danio rerio (zebrafish): sgpp1b, sgpp1a

Cross-references:
  GO: 0042392

References:
  Mandala SM et al. Molecular cloning and characterization of a lipid phosphohydrolase that degrades sphingosine-1- phosphate and induces cell death. Proc Natl Acad Sci U S A 97:7859-64 (2000) doi:10.1073/pnas.120146897
